Organism: Saccharomyces cerevisiae S288C
EC: 3.-.-.-
Location: Cytoplasm. Nucleus
General function: Involved in catalytic activity

Metabolites
Glycerol 3-phosphate; Glycerol; glycolic acid; Phosphoglycolic acid; water; phosphate; glycerol 1-phosphate; glycerol 2-phosphate

Gene Ontology
Function: hydrolase activity, acting on ester bonds; phosphoric ester hydrolase activity; phosphatase activity; phosphoglycolate phosphatase activity; catalytic activity; hydrolase activity
Process: metabolic process

References
PMID 8904341, PMID 14562095, PMID 14562106, PMID 9200815, PMID 9169874

Protein: Putative uncharacterized hydrolase YOR131C (YOR131C, UniProt Q12486)